Pathway figure: Mechanism underlying the inhibitory effect of GC on LPS-induced inflammatory injury of alveolar epithelial cells
Paper: Ginkgolide C attenuates lipopolysaccharide-induced acute lung injury by inhibiting inflammation via regulating the CD40/NF-κB signaling pathway. Rui Zhang, et al. Int J Mol Med. 2021 Apr;47(4):62. PMC7910011, F9
Candidate Homo sapiens genes, from OCR of the figure and alias matching: CHUK, IKBKG, IKBKB, NFKBIA, NFKB1, NFKB2, REL, RELA, RELB, ICAM1, TNF, VCAM1, IL18, IL6

Caption: Schematic representation of the mechanism underlying the inhibitory effect of GC on LPS-induced inflammatory injury of alveolar epithelial cells. GC, Ginkgolide C; LPS, lipopolysaccharide; ICAM-1, intracellular adhesion molecule-1; VCAM-1, vascular cell adhesion molecule-1; iNOS, inducible nitric oxide synthase.
